fermentation (GO:0006113)
Organism: Schizosaccharomyces pombe
Type: Gene Ontology causal activity model
I need to refine the fermentation terms when https://github.com/geneontology/go-ontology/issues/29511 is resolved
Gene products: adh1, atd1, pdc101, pdc102, pdc201, pdc202, phx1, pyk1, tnr3

Activities in causal order:
1. pyruvate kinase activity, enabled by pyk1 [biological aspect of ancestor, direct assay: GO_REF:0000033, PMID 9790887]
   occurs in: cytosol [PMID 16823372]
   output: pyruvate (located in cytosol) [GO_REF:0000033, PMID 9790887]; ATP(4-) (located in cytosol) [GO_REF:0000033, PMID 9790887]
   part of: glycolytic process [PMID 9790887]
2. pyruvate decarboxylase activity, enabled by pdc102 [biological aspect of ancestor: GO_REF:0000033]
   pyruvate (located in cytosol) => acetaldehyde (located in cytosol) [GO_REF:0000033]
   occurs in: cytosol [GO_REF:0000033, PMID 16823372]
   part of: pyruvate fermentation [GO_REF:0000111]
   small-molecule activator (+): thiamine(1+) diphosphate(3-) (located in cytosol)
3. pyruvate decarboxylase activity, enabled by pdc101 [biological aspect of ancestor: GO_REF:0000033]
   pyruvate (located in cytosol) => acetaldehyde (located in cytosol) [GO_REF:0000033]
   occurs in: cytosol [GO_REF:0000033]
   part of: pyruvate fermentation [GO_REF:0000111]
   small-molecule activator (+): thiamine(1+) diphosphate(3-) (located in cytosol)
4. DNA-binding transcription factor activity, RNA polymerase II-specific, enabled by phx1 [author statement without traceable support: GO_REF:0000051]
   occurs in: nucleus [PMID 22646093]
   part of: positive regulation of glycolytic fermentation to ethanol [PMID 25102102]
   indirectly positively regulates (+) step 6 (pdc201 pyruvate decarboxylase activity) [author statement without traceable support: GO_REF:0000051]; step 5 (pdc202 pyruvate decarboxylase activity) [author statement without traceable support: GO_REF:0000051]
5. pyruvate decarboxylase activity, enabled by pdc202 [biological aspect of ancestor: GO_REF:0000033]
   pyruvate (located in cytosol) => acetaldehyde (located in cytosol)
   occurs in: cytosol [GO_REF:0000033, PMID 16823372]
   part of: pyruvate fermentation to ethanol [GO_REF:0000024]
   small-molecule activator (+): thiamine(1+) diphosphate(3-) (located in cytosol)
6. pyruvate decarboxylase activity, enabled by pdc201 [biological aspect of ancestor: GO_REF:0000033]
   pyruvate (located in cytosol) => acetaldehyde (located in cytosol)
   occurs in: cytosol [GO_REF:0000033, PMID 16823372]
   part of: pyruvate fermentation [GO_REF:0000111]
   small-molecule activator (+): thiamine(1+) diphosphate(3-) (located in cytosol)
   provides input for step 7 (atd1 acetaldehyde dehydrogenase (NAD+) activity) [biological aspect of ancestor: GO_REF:0000033]
7. acetaldehyde dehydrogenase (NAD+) activity, enabled by atd1 [sequence orthology: GO_REF:0000024]
   acetaldehyde (located in cytosol) => acetate (located in cytosol) [GO_REF:0000033, PMID 15040954]
   occurs in: cytosol [PMID 16823372]
   part of: pyruvate fermentation to acetate [GO_REF:0000111]
8. ethanol dehydrogenase (NAD+) activity, enabled by adh1 [mutant phenotype: PMID 15040954]
   acetaldehyde (located in cytosol) => ethanol (located in cytosol) + NAD(+) (located in cytosol) [GO_REF:0000033, PMID 15040954]
   occurs in: cytosol [GO_REF:0000111]
   part of: pyruvate fermentation to ethanol [PMID 15040954]
9. thiamine diphosphokinase activity, enabled by tnr3 [biological aspect of ancestor, direct assay, genetic interaction: GO_REF:0000033, PMID 7499352]
   thiamine(1+) (located in cytosol) => thiamine(1+) diphosphate(3-) (located in cytosol) [GO_REF:0000033, PMID 7499352]
   occurs in: cytosol [PMID 16823372]
   part of: thiamine diphosphate biosynthetic process [GO_REF:0000033]